# Non-alcoholic fatty liver disease
KEGG reference pathway map04932
Class: Human Diseases > Endocrine and metabolic disease

Non-alcoholic fatty liver disease (NAFLD) represents a spectrum ranging from simple steatosis to more severe steatohepatitis with hepatic inflammation and fibrosis, known as nonalcoholic steatohepatitis (NASH). NASH may further lead to cirrhosis and hepatocellular carcinoma (HCC). This map shows a stage-dependent progression of NAFLD. In the first stage of NAFLD, excess lipid accumulation has been demonstrated. The main cause is the induction of insulin resistance, which leads to a defect in insulin suppression of free fatty acids (FAAs) disposal. In addition, two transcription factors, SREBP-1c and PPAR-alpha, activate key enzymes of lipogenesis and increase the synthesis of FAAs in liver. In the second stage, as a consequence of the progression to NASH, the production of reactive oxygen species (ROS) is enhanced due to oxidation stress through mitochondrial beta-oxidation of fatty acids and endoplamic reticulum (ER) stress, leading to lipid peroxidation. The lipid peroxidation can further cause the production of cytokines (Fas ligand, TNF-alpha, IL-8 and TGF), promoting cell death, inflammation and fibrosis. The activation of JNK, which is induced by ER stress, TNF-alpha and FAAs, is also associated with NAFLD progression. Increased JNK promotes cytokine production and initiation of HCC.

[Interactions and regulation]
  TNF activates TNFRSF1A.
  TNFRSF1A indirectly activates NFKB1/RELA.
  NFKB1/RELA induces expression of IL6.
  IL6 activates IL6R.
  IL6R indirectly induces expression of SOCS3.
  SOCS3 inhibits IRS1/IRS2.
  IRS1/IRS2 activates PIK3CA_B_D/PIK3R1_2_3.
  PIK3CA_B_D/PIK3R1_2_3 indirectly activates AKT.
  AKT inhibits GSK3A/GSK3B by phosphorylation.
  INS activates INSR.
  INSR activates IRS1/IRS2.
  LEP activates LEPR.
  LEPR indirectly activates PRKAA/PRKAB/PRKAG.
  D-Glucose activates MLX.
  MLX induces expression of PKLR.
  NR1H3 binds RXRA.
  The complex of NR1H3 + RXRA induces expression of SREBP1.
  ADIPOQ activates ADIPOR.
  ADIPOQ indirectly activates NR1C1.
  ADIPOR indirectly activates PRKAA/PRKAB/PRKAG.
  NR1C1 binds RXRA.
  Fatty acid indirectly activates NR1C1, CDC42, RAC1, TNF, ERN1 and EIF2AK3.
  Fatty acid activates TNFSF6.
  TNF indirectly activates JNK.
  JNK activates ITCH by phosphorylation.
  ITCH indirectly activates CASP8.
  CASP8 activates BID.
  BID indirectly activates CYC.
  CYC indirectly activates CASP3 and CASP7.
  RAC1 activates MAP3K11.
  MAP3K11 indirectly activates JNK.
  JNK activates FOS/JUN.
  CDC42 activates MAP3K11.
  EIF2AK3 phosphorylates EIF2S1.
  EIF2S1 activates ATF4.
  ATF4 activates DDIT3.
  DDIT3 activates BCL2L11.
  BCL2L11 activates BAX.
  ERN1 activates TRAF2 and XBP1.
  XBP1 induces expression of CEBPA.
  TRAF2 activates MAP3K5 and IKBKB.
  MAP3K5 activates JNK.
  IKBKB activates NFKB1/RELA.
  NFKB1/RELA induces expression of IL1A/IL1B and TNF.
  TNFSF6 activates TNFRSF6.
  TNFRSF6 indirectly activates CASP8.

[Orthologs on the map]
  succinate dehydrogenase (ubiquinone) flavoprotein subunit (SDHA, SDH1, K00234) [EC 1.3.5.1]: human SDHA; budding yeast SDH9, SDH1
  succinate dehydrogenase (ubiquinone) iron-sulfur subunit (SDHB, SDH2, K00235) [EC 1.3.5.1]: human SDHB; budding yeast SDH2
  succinate dehydrogenase (ubiquinone) cytochrome b560 subunit (SDHC, SDH3, K00236): human SDHC; budding yeast SDH3, SHH3
  succinate dehydrogenase (ubiquinone) membrane anchor subunit (SDHD, SDH4, K00237): human SDHD; budding yeast SDH4, SHH4
  ubiquinol-cytochrome c reductase iron-sulfur subunit (UQCRFS1, RIP1, K00411) [EC 7.1.1.8]: human UQCRFS1; budding yeast RIP1
  ubiquinol-cytochrome c reductase cytochrome b subunit (CYTB, petB, K00412): human MT-CYB; budding yeast COB, BI2, BI3, BI4
  ubiquinol-cytochrome c reductase cytochrome c1 subunit (CYC1, CYT1, K00413): human CYC1; budding yeast CYT1
  ubiquinol-cytochrome c reductase core subunit 1 (QCR1, UQCRC1, K00414): human UQCRC1; budding yeast COR1
  ubiquinol-cytochrome c reductase core subunit 2 (QCR2, UQCRC2, K00415): human UQCRC2; budding yeast QCR2
  ubiquinol-cytochrome c reductase subunit 6 (QCR6, UQCRH, K00416): human UQCRHL, UQCRH; budding yeast QCR6
  ubiquinol-cytochrome c reductase subunit 7 (QCR7, UQCRB, K00417): human UQCRB; budding yeast QCR7
  ubiquinol-cytochrome c reductase subunit 8 (QCR8, UQCRQ, K00418): human UQCRQ; budding yeast QCR8
  ubiquinol-cytochrome c reductase subunit 9 (QCR9, UCRC, K00419): human UQCR10; budding yeast QCR9
  ubiquinol-cytochrome c reductase subunit 10 (QCR10, UQCR, K00420): human UQCR11; budding yeast QCR10
  phosphatidylinositol-4,5-bisphosphate 3-kinase catalytic subunit alpha/beta/delta (PIK3CA_B_D, K00922) [EC 2.7.1.153]: human PIK3CA, PIK3CB, PIK3CD, PIK3CG
  apoptosis regulator BAX (BAX, K02159): human BAX
  caspase 3 (CASP3, K02187) [EC 3.4.22.56]: human CASP3
  cytochrome c oxidase subunit 1 (COX1, K02256) [EC 7.1.1.9]: human MT-CO1; budding yeast COX1, AI4, AI5_ALPHA
  cytochrome c oxidase subunit 2 (COX2, K02261): human MT-CO2; budding yeast COX2
  cytochrome c oxidase subunit 3 (COX3, K02262): human MT-CO3; budding yeast COX3
  cytochrome c oxidase subunit 4 (COX4, K02263): human COX4I1, COX4I2; budding yeast COX5B, COX5A
  cytochrome c oxidase subunit 5a (COX5A, K02264): human COX5A; budding yeast COX6
  cytochrome c oxidase subunit 5b (COX5B, K02265): human COX5B; budding yeast COX4
  cytochrome c oxidase subunit 6a (COX6A, K02266): human COX6A1, COX6A2; budding yeast COX13
  cytochrome c oxidase subunit 6b (COX6B, K02267): human COX6B2, COX6B1; budding yeast COX12
  cytochrome c oxidase subunit 6c (COX6C, K02268): human COX6C
  cytochrome c oxidase subunit 7a (COX7A, K02270): human COX7A1, COX7A2, COX7A2L
  cytochrome c oxidase subunit 7b (COX7B, K02271): human COX7B, COX7B2
  cytochrome c oxidase subunit 7c (COX7C, K02272): human COX7C; budding yeast COX8
  cytochrome c oxidase subunit 8 (COX8, K02273): human COX8A, COX8C
  nuclear factor NF-kappa-B p105 subunit (NFKB1, K02580): human NFKB1
  phosphoinositide-3-kinase regulatory subunit alpha/beta/delta (PIK3R1_2_3, K02649): human P3R3URF-PIK3R3, PIK3R5, PIK3R1, PIK3R2, PIK3R3
  glycogen synthase kinase 3 beta (GSK3B, K03083) [EC 2.7.11.26]: human GSK3B
  tumor necrosis factor superfamily, member 2 (TNF, TNFA, K03156): human TNF
  tumor necrosis factor receptor superfamily member 1A (TNFRSF1A, TNFR1, K03158): human TNFRSF1A
  TNF receptor-associated factor 2 (TRAF2, K03173) [EC 2.3.2.27]: human TRAF2
  translation initiation factor 2 subunit 1 (EIF2S1, K03237): human EIF2S1; budding yeast SUI2
  NADH dehydrogenase (ubiquinone) Fe-S protein 1 (NDUFS1, K03934) [EC 7.1.1.2]: human NDUFS1
  NADH dehydrogenase (ubiquinone) Fe-S protein 2 (NDUFS2, K03935) [EC 7.1.1.2]: human NDUFS2
  NADH dehydrogenase (ubiquinone) Fe-S protein 3 (NDUFS3, K03936) [EC 7.1.1.2]: human NDUFS3
  NADH dehydrogenase (ubiquinone) Fe-S protein 4 (NDUFS4, K03937): human NDUFS4
  NADH dehydrogenase (ubiquinone) Fe-S protein 5 (NDUFS5, K03938): human NDUFS5
  NADH dehydrogenase (ubiquinone) Fe-S protein 6 (NDUFS6, K03939): human NDUFS6
  NADH dehydrogenase (ubiquinone) Fe-S protein 7 (NDUFS7, K03940) [EC 7.1.1.2]: human NDUFS7
  NADH dehydrogenase (ubiquinone) Fe-S protein 8 (NDUFS8, K03941) [EC 7.1.1.2]: human NDUFS8
  NADH dehydrogenase (ubiquinone) flavoprotein 1 (NDUFV1, K03942) [EC 7.1.1.2]: human NDUFV1
  NADH dehydrogenase (ubiquinone) flavoprotein 2 (NDUFV2, K03943) [EC 7.1.1.2]: human NDUFV2
  NADH dehydrogenase (ubiquinone) flavoprotein 3 (NDUFV3, K03944): human NDUFV3
  NADH dehydrogenase (ubiquinone) 1 alpha subcomplex subunit 1 (NDUFA1, K03945): human NDUFA1
  NADH dehydrogenase (ubiquinone) 1 alpha subcomplex subunit 2 (NDUFA2, K03946): human NDUFA2
  NADH dehydrogenase (ubiquinone) 1 alpha subcomplex subunit 3 (NDUFA3, K03947): human NDUFA3
  NADH dehydrogenase (ubiquinone) 1 alpha subcomplex subunit 4 (NDUFA4, K03948): human 107984365, COXFA4, COXFA4L2
  NADH dehydrogenase (ubiquinone) 1 alpha subcomplex subunit 5 (NDUFA5, K03949): human NDUFA5
  NADH dehydrogenase (ubiquinone) 1 alpha subcomplex subunit 6 (NDUFA6, K03950): human NDUFA6
  NADH dehydrogenase (ubiquinone) 1 alpha subcomplex subunit 7 (NDUFA7, K03951): human NDUFA7
  NADH dehydrogenase (ubiquinone) 1 alpha subcomplex subunit 8 (NDUFA8, K03952): human NDUFA8
  NADH dehydrogenase (ubiquinone) 1 alpha subcomplex subunit 9 (NDUFA9, K03953): human NDUFA9
  NADH dehydrogenase (ubiquinone) 1 alpha subcomplex subunit 10 (NDUFA10, K03954): human NDUFA10
  NADH dehydrogenase (ubiquinone) 1 alpha/beta subcomplex 1, acyl-carrier protein (NDUFAB1, K03955): human NDUFAB1; budding yeast ACP1
  NADH dehydrogenase (ubiquinone) 1 alpha subcomplex subunit 11 (NDUFA11, K03956): human NDUFA11
  NADH dehydrogenase (ubiquinone) 1 beta subcomplex subunit 1 (NDUFB1, K03957): human NDUFB1
  NADH dehydrogenase (ubiquinone) 1 beta subcomplex subunit 2 (NDUFB2, K03958): human NDUFB2
  NADH dehydrogenase (ubiquinone) 1 beta subcomplex subunit 3 (NDUFB3, K03959): human NDUFB3
  NADH dehydrogenase (ubiquinone) 1 beta subcomplex subunit 4 (NDUFB4, K03960): human NDUFB4
  NADH dehydrogenase (ubiquinone) 1 beta subcomplex subunit 5 (NDUFB5, K03961): human NDUFB5
  NADH dehydrogenase (ubiquinone) 1 beta subcomplex subunit 6 (NDUFB6, K03962): human NDUFB6
  NADH dehydrogenase (ubiquinone) 1 beta subcomplex subunit 7 (NDUFB7, K03963): human NDUFB7
  NADH dehydrogenase (ubiquinone) 1 beta subcomplex subunit 8 (NDUFB8, K03964): human NDUFB8
  NADH dehydrogenase (ubiquinone) 1 beta subcomplex subunit 9 (NDUFB9, K03965): human NDUFB9
  NADH dehydrogenase (ubiquinone) 1 beta subcomplex subunit 10 (NDUFB10, K03966): human NDUFB10
  NADH dehydrogenase (ubiquinone) 1 subunit C1 (NDUFC1, K03967): human NDUFC1
  NADH dehydrogenase (ubiquinone) 1 subunit C2 (NDUFC2, K03968): human NDUFC2-KCTD14, NDUFC2
  cyclic AMP-dependent transcription factor ATF-4 (ATF4, CREB2, K04374): human ATF4
  proto-oncogene protein c-fos (FOS, K04379): human FOS
  interleukin 1 alpha (IL1A, K04383): human IL1A
  tumor necrosis factor ligand superfamily member 6 (TNFSF6, FASL, K04389): human FASLG
  tumor necrosis factor receptor superfamily member 6 (TNFRSF6, FAS, K04390): human FAS
  Ras-related C3 botulinum toxin substrate 1 (RAC1, K04392): human RAC1
  cell division control protein 42 (CDC42, K04393): human CDC42; budding yeast CDC42
  caspase 7 (CASP7, K04397) [EC 3.4.22.60]: human CASP7
  caspase 8 (CASP8, K04398) [EC 3.4.22.61]: human CASP8
  mitogen-activated protein kinase kinase kinase 11 (MAP3K11, MLK3, K04419) [EC 2.7.11.25]: human MAP3K11
  mitogen-activated protein kinase kinase kinase 5 (MAP3K5, ASK1, K04426) [EC 2.7.11.25]: human MAP3K5
  mitogen-activated protein kinase 8/9/10 (c-Jun N-terminal kinase) (JNK, K04440) [EC 2.7.11.24]: human MAPK8, MAPK9, MAPK10
  p38 MAP kinase (P38, K04441) [EC 2.7.11.24]: human MAPK14, MAPK11, MAPK13, MAPK12; budding yeast HOG1
  transcription factor AP-1 (JUN, K04448): human JUN
  DNA damage-inducible transcript 3 (DDIT3, CHOP, K04452): human DDIT3
  RAC serine/threonine-protein kinase (AKT, K04456) [EC 2.7.11.1]: human AKT3, AKT1, AKT2
  interleukin 1 beta (IL1B, K04519): human IL1B
  insulin (INS, K04526): human INS
  insulin receptor (INSR, CD220, K04527) [EC 2.7.10.1]: human INSR
  suppressor of cytokine signaling 3 (SOCS3, CIS3, K04696): human SOCS3
  BH3 interacting domain death agonist (BID, K04726): human BID
  transcription factor p65 (RELA, K04735): human RELA
  interleukin 6 receptor (IL6R, CD126, K05055): human IL6R
  leptin receptor (LEPR, CD295, K05062): human LEPR
  interleukin 6 (IL6, K05405): human IL6
  leptin (LEP, K05424): human LEP
  E3 ubiquitin-protein ligase Itchy (ITCH, AIP4, K05632) [EC 2.3.2.26]: human ITCH
  insulin receptor substrate 2 (IRS2, K07187): human IRS2
  sterol regulatory element-binding transcription factor 1 (SREBP1, SREBF1, K07197): human SREBF1
  5'-AMP-activated protein kinase, catalytic alpha subunit (PRKAA, AMPK, K07198) [EC 2.7.11.31]: human PRKAA1, PRKAA2
  5'-AMP-activated protein kinase, regulatory beta subunit (PRKAB, K07199): human PRKAB1, PRKAB2
  5'-AMP-activated protein kinase, regulatory gamma subunit (PRKAG, K07200): human PRKAG2, PRKAG3, PRKAG1; budding yeast SNF4
  inhibitor of nuclear factor kappa-B kinase subunit beta (IKBKB, IKKB, K07209) [EC 2.7.11.10]: human IKBKB
  peroxisome proliferator-activated receptor alpha (NR1C1, PPARA, K07294): human PPARA
  adiponectin (ADIPOQ, ACDC, K07296): human ADIPOQ
  adiponectin receptor (ADIPOR, PAQR1, K07297): human ADIPOR1, ADIPOR2; budding yeast IZH1, IZH3, IZH2, IZH4
  cytochrome P450 family 2 subfamily E1 (CYP2E1, K07415) [EC 1.14.14.-]: human CYP2E1
  retinoid X receptor alpha (RXRA, NR2B1, K08524): human RXRA
  peroxisome proliferator-activated receptor gamma (NR1C3, PPARG, K08530): human PPARG
  liver X receptor alpha (NR1H3, LXRA, K08536): human NR1H3
  cytochrome c (CYC, K08738): human CYCS; budding yeast CYC7, CYC1
  glycogen synthase kinase 3 alpha (GSK3A, K08822) [EC 2.7.11.26]: human GSK3A
  serine/threonine-protein kinase/endoribonuclease IRE1 (ERN1, K08852) [EC 2.7.11.1, 3.1.26.-]: human ERN1; budding yeast IRE1
  eukaryotic translation initiation factor 2-alpha kinase 3 (EIF2AK3, PERK, K08860) [EC 2.7.11.1]: human EIF2AK3
  X box-binding protein 1 (XBP1, K09027): human XBP1
  CCAAT/enhancer binding protein (C/EBP), alpha (CEBPA, K09055): human CEBPA
  MAX-like protein X (MLX, K09113): human MLXIP, MLXIPL, MLX
  interleukin 8 (IL8, CXCL8, K10030): human CXCL8
  NADH dehydrogenase (ubiquinone) 1 beta subcomplex subunit 11 (NDUFB11, K11351): human NDUFB11
  NADH dehydrogenase (ubiquinone) 1 alpha subcomplex subunit 12 (NDUFA12, K11352): human NDUFA12
  NADH dehydrogenase (ubiquinone) 1 alpha subcomplex subunit 13 (NDUFA13, K11353): human NDUFA13
  pyruvate kinase isozymes R/L (PKLR, K12406) [EC 2.7.1.40]: human PKLR
  transforming growth factor beta-1 (TGFB1, K13375): human TGFB1
  insulin receptor substrate 1 (IRS1, K16172): human IRS1
  Bcl-2-like protein 11 (BCL2L11, BIM, K16341): human BCL2L11

[Compounds]
  D-Glucose (C00031)
  Fatty acid (C00162)

[Diseases]
  Metabolic dysfunction-associated steatotic liver disease (H01333)

[Related pathways]
  Fatty acid biosynthesis (map00061)
  Oxidative phosphorylation (map00190)
  PPAR signaling pathway (map03320)
  Protein processing in endoplasmic reticulum (map04141)
  PI3K-Akt signaling pathway (map04151)
  Apoptosis (map04210)
  TNF signaling pathway (map04668)
  Adipocytokine signaling pathway (map04920)
  Type II diabetes mellitus (map04930)

[References]
  Naik A et al. Genomic aspects of NAFLD pathogenesis. Genomics 102:84-95 (2013) doi:10.1016/j.ygeno.2013.03.007
  Malaguarnera M et al. Molecular mechanisms involved in NAFLD progression. J Mol Med (Berl) 87:679-95 (2009) doi:10.1007/s00109-009-0464-1
  Seki E et al. A liver full of JNK: signaling in regulation of cell function and disease pathogenesis, and clinical approaches. Gastroenterology 143:307-20 (2012) doi:10.1053/j.gastro.2012.06.004
  Tilg H and Moschen AR. Evolution of inflammation in nonalcoholic fatty liver disease: the multiple parallel hits hypothesis. Hepatology 52:1836-46 (2010) doi:10.1002/hep.24001
  Larter CZ and Farrell GC. Insulin resistance, adiponectin, cytokines in NASH: Which is the best target to treat? J Hepatol 44:253-61 (2006) doi:10.1016/j.jhep.2005.11.030
  Farrell GC et al. NASH is an Inflammatory Disorder: Pathogenic, Prognostic and Therapeutic Implications. Gut Liver 6:149-71 (2012) doi:10.5009/gnl.2012.6.2.149
  Shapiro H et al. The therapeutic potential of long-chain omega-3 fatty acids in nonalcoholic fatty liver disease. Clin Nutr 30:6-19 (2011) doi:10.1016/j.clnu.2010.06.001
  Hotamisligil GS. Endoplasmic reticulum stress and the inflammatory basis of metabolic disease. Cell 140:900-17 (2010) doi:10.1016/j.cell.2010.02.034
  Parekh S and Anania FA. Abnormal lipid and glucose metabolism in obesity: implications for nonalcoholic fatty liver disease. Gastroenterology 132:2191-207 (2007) doi:10.1053/j.gastro.2007.03.055
  Schattenberg JM et al. JNK1 but not JNK2 promotes the development of steatohepatitis in mice. Hepatology 43:163-72 (2006) doi:10.1002/hep.20999
  Leung TM and Nieto N. CYP2E1 and oxidant stress in alcoholic and non-alcoholic fatty liver disease. J Hepatol 58:395-8 (2013) doi:10.1016/j.jhep.2012.08.018
  Zafrani ES. Non-alcoholic fatty liver disease: an emerging pathological spectrum. Virchows Arch 444:3-12 (2004) doi:10.1007/s00428-003-0943-7
  Feldstein AE et al. Hepatocyte apoptosis and fas expression are prominent features of human nonalcoholic steatohepatitis. Gastroenterology 125:437-43 (2003) doi:10.1016/S0016-5085(03)00907-7
  Begriche K et al. Mitochondrial dysfunction in NASH: causes, consequences and possible means to prevent it. Mitochondrion 6:1-28 (2006) doi:10.1016/j.mito.2005.10.004
  Leonarduzzi G et al. The lipid peroxidation end product 4-hydroxy-2,3-nonenal up-regulates transforming growth factor beta1 expression in the macrophage lineage: a link between oxidative injury and fibrosclerosis. FASEB J 11:851-7 (1997) PMID:9285483
  Malhi H and Kaufman RJ. Endoplasmic reticulum stress in liver disease. J Hepatol 54:795-809 (2011) doi:10.1016/j.jhep.2010.11.005
  Mantena SK et al. Mitochondrial dysfunction and oxidative stress in the pathogenesis of alcohol- and obesity-induced fatty liver diseases. Free Radic Biol Med 44:1259-72 (2008) doi:10.1016/j.freeradbiomed.2007.12.029
  Serviddio G et al. Mitochondrial involvement in non-alcoholic steatohepatitis. Mol Aspects Med 29:22-35 (2008) doi:10.1016/j.mam.2007.09.014
  Begriche K et al. Mitochondrial adaptations and dysfunctions in nonalcoholic fatty liver disease. Hepatology 58:1497-507 (2013) doi:10.1002/hep.26226
  PubMed ids linked to this entry: 12891546, 14685853, 16364488, 16374858, 16406828, 17498512, 18061659, 18242193, 19352614, 20303879, 20619513, 21038418, 21145844, 22570745, 22705006, 22940046, 23299992, 23545492, 9285483
